Organism: Homo sapiens
Source: CORUM
Cell line: HeLa cells
Purification: two hybrid; luminiscence technology
Reference: PMID 12893883

Subunits (3):
- NCOA3 (nuclear receptor coactivator 3): Nuclear receptor coactivator 3
- RXRA (retinoid X receptor alpha): Retinoic acid receptor RXR-alpha
- VDR (vitamin D receptor): Vitamin D3 receptor

Complex: NCOA3-RXRA-VDR complex
Liganded VDR allosterically modifies RXR from an unliganded- to a liganded-receptor conformation, in the absence of RXR ligand. As a result of the proposed allosteric modification of RXR by liganded VDR, the heterodimerized RXR shows the “phantom ligand effect” and thus acquires the capability to recruit coactivators such as NCOA3 (amplified in breast cancer-1; AIB1) (PMID: 12893883). The protein complex has been purified using tri-hybrid experiments.
Synonyms: AIB1-NR2B1-NR1I1 complex
Functions: nucleus; cellular response to hormone stimulus; positive regulation of DNA-templated transcription; cellular response to vitamin D
Drugs: Using luciferase activity assays in HeLa cells, it was shown that calcitriol (vitamin D3) and colecalciferol (vitamin D3) increase the activity of the NCOA3-RXRA-VDR complex (PMID: 12893883).
